O-GlcNAcylation: An Emerging Protein Modification Regulating the Hippo Pathway
O-GlcNAcylation: An Emerging Protein Modification Regulating the Hippo Pathway. Eunah Kim, et al. Cancers (Basel). 2022 Jun;14(12):3013. PMC9221189, F2

UDP-GlcNAc synthesis via the HBP and O-GlcNAc cycling. In the HBP, UDP-GlcNAc, an active monosaccharide donor for O-GlcNAcylation, is synthesized by consolidating glucose, glutamine, acetyl-CoA, and UTP, which are metabolites of carbohydrates, proteins, lipid acids, and nucleotides, respectively. The GlcNAc moiety of UDP-GlcNAc is transferred by OGT to the hydroxyl group of Ser/Thr residues on target proteins. O-GlcNAc from target proteins is then hydrolyzed by OGA.

Automatic matches of the figure's words to Homo sapiens gene names (unchecked): ATP8A2, SLC2A1, HK1, GCK, HK2, HK3, GFPT1, GFPT2, OGT, EOGT, POMGNT1, POMGNT2, PFKL, PFKM, PFKP, OGA
